tRNA(Cys) (cpd11910) in ModelSEED biochemistry

formula C10H12N5O3R, charge 0, mass 251.0

KEGG C01639; BiGG trnacys

Formed in:
- 4.2 ATP + 0.05 L-Lysyl-tRNA + 0.13 L-Alanyl-tRNA + 0.07 L-Leucyl-tRNA + 0.03 L-Arginyl-tRNA + 0.04 Gln-tRNA(Gln) + 0.2 Glycyl-tRNA(Gly) + 0.02 L-Methionyl-tRNA + 0.04 L-Seryl-tRNA(Ser) + 0.08 L-Valyl-tRNA(Val) + 0.04 L-Prolyl-tRNA(Pro) + 0.02 L-Tyrosyl-tRNA(Tyr) + 0.04 L-Aspartyl-tRNA(Asp) + 0.04 L-Glutamyl-tRNA-Glu + 0.01 L-Histidyl-tRNA(His) + 0.05 L-Threonyl-tRNA(Thr) + 0.02 L-Cysteinyl-tRNA(Cys) + 0.05 L-Isoleucyl-tRNA(Ile) + 0.04 Asn-tRNA(Asn) + 0.02 L-Phenylalanyl-tRNA(Phe) + 0.01 L-Tryptophanyl-tRNA(Trp) <=> 4.2 ADP + 4.2 Phosphate + 0.0988 Protein + 0.02 tRNA(Tyr) + 0.13 tRNA(Ala) + 0.03 tRNA(Arg) + 0.04 tRNA(Asn) + 0.04 tRNA(Asp) + 0.02 tRNA(Cys) + 0.04 tRNA(Gln) + 0.04 tRNA-Glu + 0.2 tRNA(Gly) + 0.01 tRNA(His) + 0.05 tRNA(Ile) + 0.07 tRNA(Leu) + 0.05 tRNA(Lys) + 0.02 tRNA(Met) + 0.02 tRNA(Phe) + 0.04 tRNA(Pro) + 0.04 tRNA(Ser) + 0.05 tRNA(Thr) + 0.01 tRNA(Trp) + 0.08 tRNA(Val) (rxn12192)
- 19974 H2O + 19944 GTP + 1083 L-Alanyl-tRNA + 777 L-Leucyl-tRNA + 449 L-Arginyl-tRNA + 524 Gln-tRNA(Gln) + 934 Glycyl-tRNA(Gly) + 257 L-Methionyl-tRNA + 598 L-Seryl-tRNA(Ser) + 596 L-Valyl-tRNA(Val) + 436 L-Prolyl-tRNA(Pro) + 253 L-Tyrosyl-tRNA(Tyr) + 660 L-Aspartyl-tRNA(Asp) + 612 L-Glutamyl-tRNA-Glu + 177 L-Histidyl-tRNA(His) + 566 L-Threonyl-tRNA(Thr) + 107 L-Cysteinyl-tRNA(Cys) + 506 L-Isoleucyl-tRNA(Ile) + 507 Asn-tRNA(Asn) + 330 L-Phenylalanyl-tRNA(Phe) + 125 L-Tryptophanyl-tRNA(Trp) + 505 L-Lysine-tRNA (Lys) <=> 19944 Phosphate + 19944 GDP + 28346 H+ + 253 tRNA(Tyr) + 1083 tRNA(Ala) + 449 tRNA(Arg) + 507 tRNA(Asn) + 660 tRNA(Asp) + 107 tRNA(Cys) + 524 tRNA(Gln) + 612 tRNA-Glu + 934 tRNA(Gly) + 177 tRNA(His) + 506 tRNA(Ile) + 777 tRNA(Leu) + 505 tRNA(Lys) + 257 tRNA(Met) + 330 tRNA(Phe) + 436 tRNA(Pro) + 598 tRNA(Ser) + 566 tRNA(Thr) + 125 tRNA(Trp) + 596 tRNA(Val) + protein for shewanella MR-1 (aerobic growth) (rxn13742)
- L-Cysteinyl-tRNA(Cys) <=> tRNA(Cys) + L-Cysteine_biomass (rxn31120)
- L-Cysteinyl-tRNA(Cys) <=> tRNA(Cys) + C00097_biomass (rxn31612)
- H2O + L-Cysteinyl-tRNA(Cys) <=> H+ + L-Cysteine + tRNA(Cys) (rxn49674)
Consumed in:
- ATP + L-Cysteine + tRNA(Cys) <=> PPi + AMP + H+ + L-Cysteinyl-tRNA(Cys) (rxn06435, EC 6.1.1.16)
- ATP [inside] + L-Cysteine [inside] + tRNA(Cys) [inside] <=> PPi [inside] + AMP [outside] + H+ [outside] + L-Cysteinyl-tRNA(Cys) [inside] (rxn13181)
- ATP + phosphoserine + tRNA(Cys) <=> PPi + AMP + O-Phosphoseryl-tRNA(Cys) (rxn14309, EC 6.1.1.27)
- ATP + phosphoserine + tRNA(Cys) <=> PPi + AMP + O-phospho-L-seryl-tRNA(Cys) (rxn49696)